ModelSEED biochemistry: EC 1.12.99

6 reactions.

rxn07201 | hydrogen:(acceptor) oxidoreductase | A + H2 <=> AH2 | EC 1.12.99.6; KEGG R07182; not balanced as written (MI:H:-2/N:-1/R:-1)
rxn07824 | R08034 | 2,4-Diamino-6-nitrotoluene <=> 2,4-Diamino-6-hydroxylaminotoluene | EC 1.12.99.6, 1.2.7.1, 1.2.99.2; KEGG R08034; not balanced as written (MI:H:2/O:-1)
rxn26071 | uptake hydrogenase[ambiguous] | H2 + Acceptor <=> Donor-H2 | EC 1.12.99.6; MetaCyc RXN0-4141; also called H2 producing hydrogenase[ambiguous]; hydrogen-lyase[ambiguous]; hydrogen:(acceptor) oxidoreductase; hydrogen:acceptor oxidoreductase; not balanced as written (CPDFORMERROR)
rxn26072 | uptake hydrogenase[ambiguous] | H2 + Acceptor <=> Donor-H2 | EC 1.12.99.6; MetaCyc RXN0-4141; also called H2 producing hydrogenase[ambiguous]; hydrogen-lyase[ambiguous]; hydrogen:(acceptor) oxidoreductase; hydrogen:acceptor oxidoreductase; not balanced as written (CPDFORMERROR); obsolete duplicate of rxn26071
rxn26158 | menaquinone hydrogenase (acceptor) | 2 H+ [inside] + H2 [outside] + Menaquinones [inside] <=> 2 H+ [outside] + Menaquinols [inside] | EC 1.12.99.6; MetaCyc RXN0-5256
rxn26168 | menaquinone hydrogenase (acceptor) | 2 H+ [inside] + H2 [outside] + Menaquinones [inside] <=> 2 H+ [outside] + Menaquinols [inside] | EC 1.12.99.6; MetaCyc RXN0-5256; obsolete duplicate of rxn26158